Binding to the extracellular protein laminin leading to decreased cognitive function
Adverse outcome pathway 486, AOP-Wiki. Short name: Binding to laminin and DNT

Events in order:
1. Molecular initiating event: Binding, extracellular matrix protein laminin [molecular level]
2. Key event: Disrupted binding, laminin-beta1-integrin receptors with laminin [molecular level]
3. Key event: Decreased, neural progenitor cell adhesion to laminin [cellular level]
4. Key event: Disturbed, radial glia cell alignment and migration [cellular level]
5. Key event: Decreased, radial glia cell density [cellular level]
6. Key event: Disturbed, cortical architecture [organ level]
7. Adverse outcome: Cognitive function, decreased [individual level]

Prototypical stressors: Lei Gong Teng (Common Threewingnut Root); (-)-Epigallocatechin gallate (CAS 989-51-5)

Taxa (evidence): human
Life stages: During brain development

Background:
Included in OECD Work Plan - Project 1.83

Regulatory relevance (Cognitive function, decreased):
A prime example of impairments in cognitive function as the adverse outcome for regulatory action is developmental lead exposure and IQ function in children (Bellinger, 2012). In addition, testing for the impact of chemical exposures on cognitive function, often including spatially-mediated behaviors, is an integral part of both EPA and OECD developmental neurotoxicity guidelines (USEPA, 1998; OECD, 2007).

Known modulating factors:
Modulating Factor (MF) | Influence or Outcome | KER(s) involved
| |

References:
Klose et al. 2022 DOI 10.1007/S10565-022-09730-4 https://link.springer.com/article/10.1007/s10565-022-09730-4